(25S)-5beta-spirostan-3beta-ol 3-O-beta-D- glucoside (cpd21981) in ModelSEED biochemistry

formula C33H54O8, charge 0, mass 578.0; SMILES C[C@H]1CC[C@@]2(OC1)O[C@H]1C[C@H]3[C@@H]4CC[C@@H]5C[C@@H](O[C@@H]6O[C@H](CO)[C@@H](O)[C@H](O)[C@H]6O)CC[C@]5(C)[C@H]4CC[C@]3(C)[C@H]1[C@@H]2C; InChIKey ZNEIIZNXGCIAAL-TXUJEBAWSA-N

MetaCyc 25S-5-BETA-SPIROSTAN-3-BETA-OL-3-O-BET

Formed in:
- Sarsasapogenin + UDP-GLUCOSE <=> UDP + H+ + (25S)-5beta-spirostan-3beta-ol 3-O-beta-D- glucoside (rxn17551, EC 2.4.1.193)
- UDP-glucose + Sarsasapogenin <=> UDP + H+ + (25S)-5beta-spirostan-3beta-ol 3-O-beta-D- glucoside (rxn35665, EC 2.4.1.193)